One subsystem of iECDH10B_1368, a genome-scale metabolic model of Escherichia coli str. K-12 substr. DH10B: 9 reactions and 8 genes.

reaction | equation | compartment | EC | gene rule | PMID
Aminoacetone:oxygen oxidoreductase(deaminating)(flavin-containing) | Aminoacetone + H2O + O2 -> Hydrogen peroxide + Methylglyoxal + Ammonium | cytosol | 1.4.3.4, 1.4.3.21, 1.4.3.6 | - | -
Aldose reductase (methylglyoxal) | H+ + Methylglyoxal + NADPH -> Acetol cytosol + NADP+ | cytosol | 1.1.1.- | dkgA [ECDH10B_3187] or dkgB [ECDH10B_0188] or yeaE [ECDH10B_1919] or yghZ [ECDH10B_3178] | -
Glyoxalase III | H2O + Methylglyoxal -> H+ + D-Lactate | cytosol | 4.2.1.130 | - | -
D-Lactaldehyde:NAD+ 1-oxidoreductase | H+ + Methylglyoxal + NADH -> D-Lactaldehyde + NAD+ | cytosol | 1.1.1.79, 1.1.1.78 | gldA [ECDH10B_4134] | -
Lacaldehyde reductase (R-propane-1,2-diol forming) | H+ + D-Lactaldehyde + NADH <-> (R)-Propane-1,2-diol + NAD+ | cytosol | 1.1.1.77 | - | -
L-Lactaldehyde:NADP+ 1-oxidoreductase | H+ + Methylglyoxal + NADPH -> L-Lactaldehyde + NADP+ | cytosol | 1.1.1.283, 1.2.1.49 | - | -
Lactoylglutathione lyase | Reduced glutathione + Methylglyoxal -> (R)-S-Lactoylglutathione | cytosol | 4.4.1.5 | gloA [ECDH10B_1785] | -
Hydroxyacylglutathione hydrolase | H2O + (R)-S-Lactoylglutathione -> Reduced glutathione + H+ + D-Lactate | cytosol | 3.1.2.6 | gloB [ECDH10B_0193] | -
Methylglyoxal synthase | Dihydroxyacetone phosphate -> Methylglyoxal + Phosphate | cytosol | 4.2.3.3 | mgsA [ECDH10B_1033] | -

Subsystem: Methylglyoxal Metabolism